Asparagine degradation: ansA, ansB (SMP0526066)

Organism: Escherichia coli K-12
Category: Metabolite Pathway / Signaling

Summary:
The regulation of the ansAB operon. The operon is inhibited by ansR (HTH-type transcriptional regulator) and activated by high asparagine concentrations within the cell. AnsR binds to the promoter when asparagine is present in low concentrations and ammonium is present in high concentrations (by product of asparagine degradation). Asparagine is transported into the cell when concentrations are low within the cell. Once asparagine is present in high concentrations, ansR releases the promoter allowing crp to bind to the promoter and complete transcription. The products of the operon are two enzymes: ansA (L-asparaginase 1) and ansB (L-asparaginase 2). Both enzymes are used to degrade asparagine. The difference between the two enzymes is the location in which asparagine is degraded. AnsA degrades asparagine in the cytoplasm and ansB degrades asparagine in the periplasm.

Genes in the diagram:
ansA, ansR, crp, ansB

Compounds and other labels in the diagram:
Ammonium; L-Asparagine; L-Aspartic acid; Promoter; terminator; Water

References:
PMID 38193659, PMID 28847920, PMID 8412660, PMID 38483038, PMID 6280141, PMID 6280140, PMID 9278503